MNXR95839: GlcNAc-anhMurNAc transport via diffusion (extracellular to periplasm)

Reaction: N-Acetyl-D-glucosamine(anhydrous)N-Acetylmuramic acid [side 1] = N-Acetyl-D-glucosamine(anhydrous)N-Acetylmuramic acid [side 2]
Mass and charge balanced. Transport between compartments.

The same reaction in each source database:
- BiGG ANHGMtex (GlcNAc-anhMurNAc transport via diffusion (extracellular to periplasm)): N-Acetyl-D-glucosamine(anhydrous)N-Acetylmuramic acid [periplasm] = N-Acetyl-D-glucosamine(anhydrous)N-Acetylmuramic acid [extracellular]
- BiGG EX_anhgm_e (N-Acetyl-D-glucosamine(anhydrous)N-Acetylmuramic acid exchange): N-Acetyl-D-glucosamine(anhydrous)N-Acetylmuramic acid [model boundary] = N-Acetyl-D-glucosamine(anhydrous)N-Acetylmuramic acid [extracellular]
- ModelSEED rxn08135 (GlcNAc-anhMurNAc transport via diffusion (extracellular to periplasm); ANHGMtex; GlcNAc-anhMurNAc transport via diffusion): N-Acetyl-D-glucosamine(anhydrous)N-Acetylmuramic acid [inside] = N-Acetyl-D-glucosamine(anhydrous)N-Acetylmuramic acid [outside]
